# Plp1, proteolipid protein (myelin) 1 (Mus musculus)

Lipid-related gene in the LIPID MAPS Proteome Database (LMP005391). Gene ID 18823. UniProt P60202.

Synonyms: DM20; Plp; jimpy; jp; msd; rsh
Alternate names: myelin proteolipid protein; lipophilin; rump shaker; myelin synthesis deficiency
Map Location: X F1-F2 X 59.1 cM
Disease: Note=Defects in Plp1 are the cause of the dysmyelinating diseases Jimpy and Rumpshaker (rsh).
Function: This is the major myelin protein from the central nervous system. It plays an important role in the formation or maintenance of the multilamellar structure of myelin.
Similarity: Belongs to the myelin proteolipid protein family. {ECO:0000305}.
Subcellular Location: Cell membrane {ECO:0000269 PubMed:17634366}; Multi-pass membrane protein {ECO:0000269 PubMed:17634366}. Myelin membrane {ECO:0000269 PubMed:17634366}. Note=Colocalizes with SIRT2 in internodal regions, at paranodal axoglial junction and Schmidt-Lanterman incisures of myelin sheat.
GO function: structural constituent of myelin sheath (IEA)
GO process: astrocyte development (IGI); axon development (IGI); axon ensheathment (IMP); cell maturation (IMP); central nervous system myelination (IMP); inflammatory response (IGI); integrin-mediated signaling pathway (IEA); long-chain fatty acid biosynthetic process (IMP); myelination (IMP); positive regulation of gene expression (IMP); substantia nigra development (IEA)
GO component: integral component of membrane (IEA); myelin sheath (IDA); plasma membrane (ISS)
Domains: Myelin proteolipid protein PLP; Myelin proteolipid protein PLP, conserved site